Candidate Homo sapiens genes, from OCR of the figure and alias matching: MLST8, WDTC1

Caption: The metabolic pathway for 1,4-butanediol (1,4-BDO) biosynthesis in YSB20 consists of: 1. succinyl-CoA synthetase (SCS), endogenous sucCD from E. coli; 3. succinate semialdehyde dehydrogenase (SSADH), sucD from Porphyromonas gingivalis; 4. 4-hydroxybutyrate dehydrogenase (4HBD), 4hbd from P. gingivalis; 5. 4HB-CoA transferase (4HB-CoAT), cat2 from P. gingivalis; 6. 4-hydroxybutyryl-CoA reductase, ald from Clostridium beijerinckii; and 7. alcohol dehydrogenase, endogenous adh from E. coli. The engineered 1,4-BDO biosynthetic pathway of YSB27 and W029-11 consists of 1. succinyl-CoA synthetase (SCS), endogenous sucCD from E. coli; 2. α-ketoglutarate decarboxylase, kgd from Corynebacterium glutamicum; 3. succinate semialdehyde dehydrogenase (SSADH), sucD from P. gingivalis; 4. 4-hydroxybutyrate dehydrogenase (4HBD), 4hbd from P. gingivalis; 5. 4HB-CoA transferase (4HB-CoAT), cat2 from P. gingivalis; 6. butyraldehyde dehydrogenase, bldM from Clostridium saccharoperbutylacetonicum; and 7. alcohol dehydrogenase, endogenous adh from E. coli.
Paper: Repetitive genomic insertion of gene-sized dsDNAs by targeting the promoter region of a counter-selectable marker. Jaehwan Jeong, et al. Sci Rep. 2015;5:8712. PMC4348660, F2
Pathway figure: Repetitive genomic insertion of gene-sized dsDNAs by targeting the promoter region of a counter-selectable marker
